Synthesis of novel 3,5-bis(fluoroalkyl)-NH-pyrazoles
Fluoroalkyl Amino Reagents (FARs): A General Approach towards the Synthesis of Heterocyclic Compounds Bearing Emergent Fluorinated Substituents. Bruno Commare, et al. Molecules. 2017 Jun;22(6):977. PMC6152730, F21

Synthesis of novel 3,5-bis(fluoroalkyl)-NH-pyrazoles. Pathway A: from in situ formed vinamidiniums; Pathway B: from isolated vinamides.
